RPLP0P1 (Homo sapiens): relations recorded in Comparative Toxicogenomics Database

RPLP0P1 is affected by Arsenic [PMID 21291286].